# The Cerein (Cerein) Family (TC 1.C.102)

Transporter Classification Database family. Class 1: Channels/Pores; subclass 1.C: Pore-Forming Toxins (Proteins and Peptides). Superfamily: Bacterial Bacteriocin (BB) Superfamily.

The members of the cerein family have about 70-120 aas with 2 TMSs and can be derived from Gram-positive firmicutes as well as members of the Bacteroidetes. They are among the class II sec-independent bacteriocins (Oscáriz et al., 2006).